Left side:
- (11Z,14Z)-eicosadienamide [(11Z,14Z)-icosadienamide]: CHEBI:146165; formula C20H37NO, charge 0; SMILES CCCCC/C=C\C/C=C\CCCCCCCCCC(N)=O
- H2O [water]: CHEBI:15377; formula H2O, charge 0; SMILES O
Right side:
- (11Z,14Z)-eicosadienoate [(11Z,14Z)-icosadienoate]: CHEBI:77220; formula C20H35O2, charge -1; SMILES CCCCC/C=C\C/C=C\CCCCCCCCCC(=O)[O-]
- NH4(+) [ammonium]: CHEBI:28938; formula H4N, charge 1; SMILES [NH4+]
Reaction SMILES (left to right): CCCCC/C=C\C/C=C\CCCCCCCCCC(N)=O.[H]O[H]>>CCCCC/C=C\C/C=C\CCCCCCCCCC(=O)[O-].[H][N+]([H])([H])[H]
Status: approved, chemically balanced.

Enzymes curated in Swiss-Prot (4 proteins, 4 organisms):
- Rattus norvegicus (Rat): Faah, Fatty-acid amide hydrolase 1 (P97612; physiological direction left-to-right; experimental; PMID:11128635)
- Homo sapiens (Human): FAAH, Fatty-acid amide hydrolase 1 (O00519; physiological direction left-to-right; by similarity)
- Mus musculus (Mouse): Faah, Fatty-acid amide hydrolase 1 (O08914; physiological direction left-to-right; by similarity)
- Sus scrofa (Pig): FAAH, Fatty-acid amide hydrolase 1 (Q9TUI8; physiological direction left-to-right; by similarity)

Literature: PMID:11128635

These participants make up RHEA:63004: (11Z,14Z)-eicosadienamide + H2O = (11Z,14Z)-eicosadienoate + NH4(+)
Specific form of: a fatty acylamide + H2O = a fatty acid + NH4(+) (RHEA:63032)
